Organism: Homo sapiens
Source: TRRUST v2
Content: regulatory links found by sentence-based text mining and checked by hand

Activated targets (16):
- ALOX15 (arachidonate 15-lipoxygenase): PMID 12517954, 10657944
- CCL17 (C-C motif chemokine ligand 17): PMID 18191727
- CCL26 (C-C motif chemokine ligand 26): PMID 11544308, 15589317, 18342537
- CNR1 (cannabinoid receptor 1): PMID 18156315
- COL1A1 (collagen type I alpha 1 chain): PMID 14603527
- COL1A2 (collagen type I alpha 2 chain): PMID 14603527
- CYP2E1 (cytochrome P450 family 2 subfamily E member 1): PMID 20723539
- FCER2 (Fc epsilon receptor II): PMID 9686563
- FOS (Fos proto-oncogene, AP-1 transcription factor subunit): PMID 11922943, 18342537
- HSD3B2 (hydroxy-delta-5-steroid dehydrogenase, 3 beta- and steroid delta-isomerase 2): PMID 15632317
- IL1R1 (interleukin 1 receptor type 1): PMID 8757327
- IL4 (interleukin 4): PMID 12082548, 16647686, 20214667, 12605697, 12776189, 14993689, 19419769, 20225206
- PTGS2 (prostaglandin-endoperoxide synthase 2): PMID 17237818
- RHOA (ras homolog family member A): PMID 19857574
- SELP (selectin P): PMID 10364072
- SLC26A4 (solute carrier family 26 member 4): PMID 24429829

Repressed targets (3):
- SELE (selectin E): PMID 9092569
- TLR4 (toll like receptor 4): PMID 16433852
- STAT1 (signal transducer and activator of transcription 1): PMID 19440213

Targets reported both ways (1):
- CCL11 (C-C motif chemokine ligand 11): PMID 17541284, 20169197, 10586089, 14660485

Targets, direction not stated (16):
- EGLN3 (egl-9 family hypoxia inducible factor 3): PMID 18342537
- ITGA2B (integrin subunit alpha 2b): PMID 20652946
- IRF4 (interferon regulatory factor 4): PMID 10601358
- CXCL8 (C-X-C motif chemokine ligand 8): PMID 16004996
- CD40 (CD40 molecule): PMID 11086058
- SOCS1 (suppressor of cytokine signaling 1): PMID 15199062, 18342537
- CYSLTR1 (cysteinyl leukotriene receptor 1): PMID 16210619
- CISH (cytokine inducible SH2 containing protein): PMID 18342537
- ALOX12 (arachidonate 12-lipoxygenase, 12S type): PMID 10657944
- OPRM1 (opioid receptor mu 1): PMID 20828825
- DUSP1 (dual specificity phosphatase 1): PMID 18342537
- SIDT1 (SID1 transmembrane family member 1): PMID 18342537
- ADRA2B (adrenoceptor alpha 2B): PMID 15037199
- ORMDL3 (ORMDL sphingolipid biosynthesis regulator 3): PMID 23461825
- FOSB (FosB proto-oncogene, AP-1 transcription factor subunit): PMID 18342537
- IL13 (interleukin 13): PMID 12776189

Transcription factor: STAT6 (signal transducer and activator of transcription 6)
